RRAGB (Ras-related GTP binding B)
Signalling relations curated in SPIKE. Organism: Homo sapiens.

- Member of: RAG (family)
- Interacts with: RRAGD (Y2H) [PMID 17145710]; RRAGC (Y2H) [PMID 17145710]